# conserved hypothetical protein (PA4423); also called yraM

Organism: Pseudomonas aeruginosa PAO1
Location: Cytoplasmic Membrane